A schematic summary of the various therapeutic agents that have been identified in the metabolic and alternative pathways is shown below
Diabetic Kidney Disease: Pathophysiology and Therapeutic Targets. Stephanie Toth-Manikowski, et al. J Diabetes Res. 2015;2015:697010. PMC4430644, F4

A schematic summary of the various therapeutic agents that have been identified in the metabolic and alternative pathways is shown below. As noted in , a hyperglycemic milieu shunts glucose metabolism away from the classic glycolysis pathway as is typically seen in patients with type 1 and type 2 diabetes. Sodium-glucose cotransport (SLGT2) inhibitors and Sirt1 activators play a role in alternative pathway and are noted in the upper left. SLGT2 inhibitors combat hyperglycemia by inducing glucosuria, whereas Sirt1 activators are thought to upregulate the highly conserved mechanism, autophagy.

Automatic matches of the figure's words to Homo sapiens gene names (unchecked): PRKCB, GFPT1, TGFB1
